Nucleosome, variant H3.2-H4-H2A.1-H2B1.1
Organism: Xenopus laevis
Complex Portal accession: CPX-26497
Also called: Nucleosome variant complex
Assembly: Heterodecamer

Nucleosomes wrap and compact DNA into chromatin, limiting DNA accessibility to the cellular machineries which require DNA as a template. Histones thereby play a central role in transcription regulation, DNA repair, DNA replication and chromosomal stability.

Properties: 146 bp double-stranded DNA arranged in 1.65 turns of a left-handed superhelix surrounding an octamer containing a single histone H3.2-H4 tetramer and two histone H2A.1-H2B1.1 dimers.

Gene Ontology: heterochromatin formation (GO:0031507); nucleosome (GO:0000786)

Components:
- Double stranded DNA (CHEBI:234102), 1 copy
- Histone H2B 1.1, UniProt P02281, 2 copies
- Histone H2A type 1, UniProt P06897, 2 copies
- Histone H4, UniProt P62799, 2 copies
- Histone H3.2, UniProt P84233, 2 copies

Evidence: physical interaction evidence used in manual assertion (ECO:0000353); wwpdb:1KX3
References: PMID 12079350